ubiquinol-9 biosynthesis (early decarboxylation)

Organisms with evidence: Pseudomonas putida, Synechocystis sp. PCC 6803, Arabidopsis thaliana, Rhodospirillum rubrum, Pseudomonas aeruginosa, Caenorhabditis elegans, Rattus norvegicus
Source: MetaCyc
The source copy stores no step order; order and directions below are inferred from shared metabolites.

Identifier: PWY-5856
Synonyms: Q9 biosynthesis; ubiquinone-9 biosynthesis (prokaryotic); ubiquinol-9 biosynthesis (prokaryotic)
Pathway class: Ubiquinol Biosynthesis
Expected taxonomic range: Bacteria
Key reactions: 5-demethoxyubiquinol hydroxylase; RXN-9240

Reactions in order:
1. all-trans-nonaprenyl diphosphate + 4-hydroxybenzoate => 3-nonaprenyl-4-hydroxybenzoate + diphosphate (EC 2.5.1.39; 2.5.1.39-RXN)
   enzyme: 4-hydroxybenzoate-polyprenyltransferase [Pseudomonas putida], encoded by ubiA (PP_5318); activated by a 1-acyl-2-lyso-phosphatidylethanolamine (allosteric); inhibited by isopentenyl diphosphate, a fatty acid, a long-chain fatty acyl-CoA
   enzyme: 4-hydroxybenzoate polyprenyl diphosphate transferase, gene not recorded
   enzyme: 4-hydroxybenzoate-nonaprenyl transferase [Synechocystis sp. PCC 6803], encoded by plqA (slr0926); cofactors: Mg2+
   enzyme: 4-hydroxybenzoate-polyprenyltransferase [Arabidopsis thaliana], encoded by AT4G23660; located in mitochondrial inner membrane
2. 3-nonaprenyl-4-hydroxybenzoate + H+ => 2-nonaprenylphenol + CO2 (EC 4.1.1.98; RXN-9238)
   enzyme: 4-hydroxy-3-polyprenylbenzoate decarboxylase [Synechocystis sp. PCC 6803], encoded by ubiD (sll0936)
3. 2-nonaprenylphenol + oxygen + NADPH + H+ => 3-(all-trans-nonaprenyl)benzene-1,2-diol + H2O + NADP+ (EC 1.14.13.240; RXN-9239)
   enzyme: 2-nonaprenylphenol 6-hydroxylase [Rhodospirillum rubrum], encoded by ubiL (Rru_A3707)
4. S-adenosyl-L-methionine + 3-(all-trans-nonaprenyl)benzene-1,2-diol => H+ + 2-methoxy-6-(all-trans-nonaprenyl)phenol + S-adenosyl-L-homocysteine (EC 2.1.1.222; RXN-9240)
   no enzyme is linked to this step in the database
5. 2-methoxy-6-(all-trans-nonaprenyl)phenol + oxygen + NADPH + H+ => 2-methoxy-6-all trans-nonaprenyl-1,4-benzoquinol + H2O + NADP+ (EC 1.14.13.M56; RXN-9241)
   enzyme: 2-methoxy-6-(all-trans-nonaprenyl)phenol 4-hydroxylase [Rhodospirillum rubrum], encoded by ubiL (Rru_A3707)
6. S-adenosyl-L-methionine + 2-methoxy-6-all trans-nonaprenyl-1,4-benzoquinol => H+ + 6-methoxy-3-methyl-2-all-trans-nonaprenyl-1,4-benzoquinol + S-adenosyl-L-homocysteine (EC 2.1.1.201; RXN-9242)
   enzyme: 2-methoxy-6-polyprenyl-1,4-benzoquinol methylase, gene not recorded
7. 6-methoxy-3-methyl-2-all-trans-nonaprenyl-1,4-benzoquinol + oxygen + a reduced unknown electron carrier => 3-demethylubiquinol-9 + H2O + an oxidized unknown electron carrier (EC 1.14.99.60; RXN-9243)
   enzyme: 5-demethoxyubiquinol hydroxylase [Pseudomonas aeruginosa], encoded by coq7 (PA0655)
   enzyme: 5-demethoxyubiquinol hydroxylase [Caenorhabditis elegans], encoded by clk-1 (ZC395.2)
8. S-adenosyl-L-methionine + 3-demethylubiquinol-9 => H+ + ubiquinol-9 + S-adenosyl-L-homocysteine (EC 2.1.1.64; 2.1.1.64-RXN)
   enzyme: 3-demethylubiquinone-9 3-O-methyltransferase [Rattus norvegicus], encoded by COQ3 (Q63159); activated by Mg2+ (allosteric); inhibited by fumigatol; located in mitochondrial inner membrane

Genes (8): ubiA, plqA, AT4G23660, ubiD, ubiL, coq7, clk-1, COQ3
